Reaction: L-proline (MNXM114) + ATP (MNXM3) = diphosphate (MNXM11) + AMP (MNXM728294) + L-Prolyl-[pcp] (MNXM7482)
Not balanced or not checked.
Compounds:
- L-proline (MNXM114; chebi:60039), C5H9NO2, charge 0, SMILES O=C([O-])[C@@H]1CCC[NH2+]1
- ATP (MNXM3; chebi:30616), C10H12N5O13P3, charge -4, SMILES NC1=NC=NC2=C1N=CN2[C@@H]1O[C@H](COP(=O)([O-])OP(=O)([O-])OP(=O)([O-])[O-])[C@@H](O)[C@H]1O
- diphosphate (MNXM11; chebi:33019), HO7P2, charge -3, SMILES [H]OP(=O)([O-])OP(=O)([O-])[O-]
- AMP (MNXM728294; chebi:456215), C10H12N5O7P, charge -2, SMILES NC1=NC=NC2=C1N=CN2[C@@H]1O[C@H](COP(=O)([O-])[O-])[C@@H](O)[C@H]1O
- L-Prolyl-[pcp] (MNXM7482; chebi:31756), C5H8NOS*, charge 0, SMILES [*]SC(=O)[C@@H]1CCCN1

The same reaction in each source database:
- ModelSEED: ATP + L-Proline = PPi + AMP + L-Prolyl-[pcp]

Names: R06746

Source identifiers: ModelSEED rxn07150
MetaNetX MNXR135520
